# Lsr, lipolysis stimulated lipoprotein receptor (Rattus norvegicus)

Lipid-related gene in the LIPID MAPS Proteome Database (LMP012698). Gene ID 64355. UniProt Q9WU74.

Synonyms: Lisch7;
Alternate names: lipolysis-stimulated lipoprotein receptor; lipolysis-stimulated receptor; lipolysis-stimulated remnant receptor; liver-specific bHLH-Zip transcription factor 7;
Map Location: 1q21
Summary: binds apoB, apoE, and triglyceride-rich lipoprotein (chylomicrons and very low density lipoprotein (VLDL)); may mediate the partitioning of dietary lipid between different tissues [RGD, Feb 2006]
Function: Probable role in the clearance of triglyceride-rich lipoprotein from plasma. Binds chylomicrons, LDL and VLDL in presence of free fatty acids and allows their subsequent uptake in the cells
Similarity: Belongs to the immunoglobulin superfamily. LISCH7 family
Similarity: Contains 1 Ig-like V-type (immunoglobulin-like) domain
Subcellular Location: Cell membrane ; Single-pass type I membrane protein .
Subunit: Homotrimer or homotetramer constituted of isoform 1 and/or isoform 2 and isoform 3
Tissue Specificity: Specifically expressed in liver. Also detected in kidney and lung
GO function: fatty acid binding (TAS); triglyceride binding (TAS)
GO process: embryo development (ISS); liver development (ISS); regulation of lipid metabolic process (IDA)
GO component: chylomicron (IEA); extracellular vesicular exosome (IEA); integral component of membrane (IEA); low-density lipoprotein particle (IEA); plasma membrane (ISS); very-low-density lipoprotein particle (IEA)
Domains: Immunoglobulin subtype; Immunoglobulin-like fold; LISCH7